Relations of Homo sapiens H3C4 in Comparative Toxicogenomics Database, through Pathway Commons
Gene-to-gene relations here were derived automatically, often by joining two papers through a shared chemical. They need not mean that one gene acts on the other.

H3C4 has its expression controlled by INS [PMID 28628672]; PIK3CA [PMID 20453058].
H3C4 is affected by 17beta-estradiol [PMID 19167446, 31614463]; 2,3,7,8-tetrachlorodibenzodioxine [PMID 20106945, 21632981]; 3-isobutyl-1-methyl-7H-xanthine [PMID 28628672]; Enterolactone [PMID 19167446]; N(alpha)-methyl-L-tryptophan [PMID 31054353]; N-Nitrosopyrrolidine [PMID 32234424]; Resveratrol [PMID 19167446]; acrolein [PMID 32699268]; aflatoxin B1 [PMID 20106945, 27153756]; all-trans-retinoic acid [PMID 7501971, 17185360, 17428788, 17761849, 17851529, 22879880 and 4 more]; alpha phellandrene [PMID 25075043]; alpha-pinene [PMID 32699268]; antimycin A [PMID 33512557]; aristolochic acid A [PMID 33212167]; azathioprine [PMID 22623647]; benzo[a]pyrene [PMID 16269432, 17690111, 20064835, 20106945, 20127859, 21632981 and 2 more]; benzo[a]pyrene diol epoxide I [PMID 17944540, 20382639]; benzo[b]fluoranthene [PMID 17690111]; berberine [PMID 27311644]; bisphenol A [PMID 28628672]; calcitriol [PMID 21592394]; cisplatin [PMID 27392435]; cobalt dichloride [PMID 19320972]; copper(II) sulfate [PMID 19549813]; coumestrol [PMID 19167446].
H3C4 is affected by cyclosporin A [PMID 20106945, 21632981, 27989131]; deguelin [PMID 33512557]; dexamethasone [PMID 28628672]; dioxygen [PMID 26516004]; fenpyroximate [PMID 33512557]; formaldehyde [PMID 20655997]; indometacin [PMID 28628672]; isoflavones [PMID 16365062]; lucanthone [PMID 21148553]; menadione [PMID 20044591]; methylisothiazolinone [PMID 31629900]; methylmercury chloride [PMID 28001369]; ozone [PMID 32699268]; propanal [PMID 26079696]; pyrimidifen [PMID 33512557]; quercetin [PMID 21632981]; resorcinol [PMID 22623647]; silicon dioxide [PMID 23806026]; sodium arsenite [PMID 24516582, 37682722]; tebufenpyrad [PMID 33512557]; testosterone [PMID 21592394]; thifluzamide [PMID 33512557]; valproic acid [PMID 28001369]; volatile organic compound [PMID 32699268].